DHX30: innate immunity interactions
Curated in InnateDB. Organism: Homo sapiens.

GRK5 physically associates with DHX30 (physical association). pull down, epithelial cell, breast adenocarcinoma cell line, PMID 22952844
RNF2 (RING1B) physically associates with DHX30 (physical association). anti bait coimmunoprecipitation, epithelial cell, prostate gland, PMID 24457600
SUZ12 physically associates with DHX30 (physical association). anti bait coimmunoprecipitation, epithelial cell, prostate gland, PMID 24457600